Organism: Homo sapiens
Category: Metabolite Pathway / Metabolic

Description
Tavaborole is a drug that is not metabolized by the human body as determined by current research and biotransformer analysis. Tavaborole passes through the liver and is then excreted from the body mainly through the kidney.

Proteins
Solute carrier organic anion transporter family member 1B1 (SLCO1B1, Q9Y6L6)

Compounds and other labels in the diagram
Liver

References
PMID 29126136, PMID 10358072, PMID 10601278, PMID 10644574

Pathway: Tavaborole Drug Metabolism (SMP0130662, PW132330)